microRNA: hsa-miR-6808-5p
Species: Mus musculus
Database: miRTarBase
Content: experimentally tested microRNA to target interactions; genes are those of the organism named

Weak evidence from HITS-CLIP聽, PMID 24038734 (1):
Cd99
